3,4,4a,10b-tetrahydro-4-propyl-2H,5H-(1)benzopyrano(4,3-b)-1,4-oxazin-9-ol
Rattus norvegicus, Comparative Toxicogenomics Database, MeSH C062458

3,4,4a,10b-tetrahydro-4-propyl-2H,5H-(1)benzopyrano(4,3-b)-1,4-oxazin-9-ol binds to protein:
- Drd2, Drd3 (PMID 10700011)

3,4,4a,10b-tetrahydro-4-propyl-2H,5H-(1)benzopyrano(4,3-b)-1,4-oxazin-9-ol results in increased activity of protein:
- Drd3 (PMID 19217379)

3,4,4a,10b-tetrahydro-4-propyl-2H,5H-(1)benzopyrano(4,3-b)-1,4-oxazin-9-ol results in increased expression of mRNA:
- Fos (PMID 10700011)

Interactions in context:
- 3,4,4a,10b-tetrahydro-4-propyl-2H,5H-(1)benzopyrano(4,3-b)-1,4-oxazin-9-ol binds to and results in increased activity of DRD2 protein (PMID 10728880)
- [3,4,4a,10b-tetrahydro-4-propyl-2H,5H-(1)benzopyrano(4,3-b)-1,4-oxazin-9-ol results in increased activity of DRD3 protein] which results in increased phosphorylation of MAPK1 protein (PMID 19217379)
- Ionomycin inhibits the reaction [[3,4,4a,10b-tetrahydro-4-propyl-2H,5H-(1)benzopyrano(4,3-b)-1,4-oxazin-9-ol results in increased activity of DRD3 protein] which results in increased phosphorylation of MAPK1 protein] (PMID 19217379)
- 7-(N,N-dipropylamino)-5,6,7,8-tetrahydronaphtho(2,3-b)dihydro-2,3-furan inhibits the reaction [3,4,4a,10b-tetrahydro-4-propyl-2H,5H-(1)benzopyrano(4,3-b)-1,4-oxazin-9-ol results in increased expression of FOS mRNA] (PMID 10700011)
